Increase, DNA damage
Key event 1194, AOP-Wiki

Level of organisation: Molecular
Cell type: eukaryotic cell
Component: object deoxyribonucleic acid (CHEBI:16991), action functional change
Upstream events: Increase, Oxidative Stress; Increase in reactive oxygen and nitrogen species (RONS); Deposition of Energy; Deposition of Ionizing Energy; Formation, Pro-mutagenic DNA Adducts; Impact on sirtuins-related aging signaling pathway gene expression
Downstream events: Altered, Gene Expression; Increase, Mutations; Tissue resident cell activation; Increase, Programmed cell death; Altered, Meiotic chromosome dynamics; Increase, Oocyte apoptosis; Increase, Cell cycle disruption; Activation of Tumor Protein 53; Increase, Apoptosis; Decreased spermatogenesis; Increase, Mitochondrial dysfunction; Upregulation, growth arrest and DNA-damage-inducible beta a; Increase, Cell cycle arrest

Part of:
- Estrogen receptor activation leading to breast cancer (AOP 200, as key event)
- Increased DNA damage leading to increased risk of breast cancer (AOP 293, as molecular initiating event)
- Increased reactive oxygen and nitrogen species (RONS) leading to increased risk of breast cancer (AOP 294, as adverse outcome)
- Deposition of ionising energy  leading to population decline via programmed cell death (AOP 388, as key event)
- Deposition of ionizing energy leads to population decline via impaired meiosis (AOP 396, as key event)
- Toxicological mechanisms of hepatocyte apoptosis through the PARP1 dependent cell death pathway (AOP 423, as key event)
- Deposition of Energy by Ionizing Radiation leading to Acute Myeloid Leukemia (AOP 432, as key event)
- Deposition of ionising energy leads to population decline via pollen abnormal (AOP 435, as key event)
- Ionizing radiation-induced DNA damage leads to microcephaly via apoptosis and premature cell differentiation (AOP 441, as key event)
- Ionizing radiation leads to reduced reproduction in Eisenia fetida via reduced spermatogenesis and cocoon hatchability (AOP 444, as molecular initiating event)
- DNA adduct formation leading to kidney failure (AOP 472, as key event)
- Adverse Outcome Pathways diagram related to PBDEs associated male reproductive toxicity (AOP 476, as key event)
- DBDPE-induced DNA damage increase in liver leading to Non-alcoholic fatty liver disease via liver steatosis and inhibition of regeneration (AOP 591, as molecular initiating event)
- Binding and activation of AhR lead to cardiovascular aging (AOP 645, as key event)

How it works:
DNA nucleotide damage, single, and double strand breaks occur in the course of cellular operations such as DNA repair and replication and can be induced directly and in neighboring “bystander” cells by internal or external stressors like reactive oxygen species, chemicals, and radiation. Ionizing radiation and RONS such as hydroxyl radicals or peroxide can create a range of lesions (a change in molecular structure) in the base of the nucleotide, with guanine particularly vulnerable because of its low redox potential (David, O'Shea et al. 2007). The same stressors can also break the sugar (deoxyribose)-phosphate backbone creating a single strand break. Simultaneous proximal breaks in both strands of DNA form double strand breaks, which are considered to be more destructive and mutagenic than lesions or single strand breaks. Double strand breaks can generate chromosomal abnormalities including changes in chromosomal number, breaks and gaps, translocations, inversions, and deletions (Yang, Craise et al. 1992; Haag, Hsu et al. 1996; Ponnaiya, Cornforth et al. 1997; Yang, Georgy et al. 1997; Unger, Wienberg et al. 2010; Behjati, Gundem et al. 2016; Morishita, Muramatsu et al. 2016).
However, DNA lesions and single strand breaks can also be destructive and mutagenic. Lesions can lead to point mutations (David, O'Shea et al. 2007) or single strand breaks (Regulus, Duroux et al. 2007). Lesions and single strand breaks can also promote the formation of double strand breaks: replication fork collapse and double strand breaks sometimes occur during mitosis when the replisome encounters an unrepaired single strand break (Kuzminov 2001), and clustered lesions and closely opposed single strand breaks can also form double strand breaks (Chaudhry and Weinfeld 1997; Vispe and Satoh 2000; Shiraishi, Shikazono et al. 2017). Complex damage consists of any combination of closely opposed DNA lesions, abasic sites, crosslinks, single, or double strand breaks in proximity. While classically induced by ionizing radiation, there is also evidence that it can be induced by oxidative activity (Sharma, Collins et al. 2016) or even by a single oxidizing particle (Ravanat, Breton et al. 2014). Complex damage is more difficult to repair (Kuhne, Rothkamm et al. 2000; Stenerlow, Hoglund et al. 2000; Pinto, Prise et al. 2005; Rydberg, Cooper et al. 2005).
DNA damage and resulting repair activity can trigger a halt in the cell cycle, cell death (apoptosis), and cause permanent changes to DNA including deletions, translocations, and sequence changes. DNA damage is also associated with an increase in genomic instability - the new appearance of DNA damage including double strand breaks, mutations, and chromosomal damage following repair of initial damage in affected cells or in clonal descendants or neighbors of DNA damaged cells. The mechanism behind this long term DNA damage is not clear, but telomere erosion appears to play a major role (Murnane 2012; Sishc, Nelson et al. 2015). Genomic instability is more common and longer lasting following complex damage (Ponnaiya, Cornforth et al. 1997), and is influenced by multiple factors including variants in DNA repair genes (Ponnaiya, Cornforth et al. 1997; Yu, Okayasu et al. 2001; Yin, Menendez et al. 2012), RONS (Dayal, Martin et al. 2008), estrogen (Kutanzi and Kovalchuk 2013), caspases (Liu, He et al. 2015), and telomeres (Sishc, Nelson et al. 2015).

How it is measured or detected:
DNA damage can be studied in isolated DNA, fixed cells, or living cells. Types of damage that can be detected include single and double strand breaks, nucleotide damage, complex damage, and chromosomal or telomere damage. The OECD test guideline for DNA synthesis Test No. 486 (OECD 1997) detects nucleotide excision repair, so it will reflect the formation of bulky DNA adducts but not the majority of oxidative damage to nucleotides, which is typically repaired via the Base Excision Repair pathway. The OECD test guideline alkaline comet assay Test No. 489 (OECD 2016) detects single and double strand breaks, including those arising from repair as well as some (alkali sensitive) nucleotide lesions including some lesions from oxidative damage. OECD tests for chromosomal damage and micronuclei Test No. 473, 475, 483, and 487 measure longer term effects of DNA damage but these tests require the damaged cell to subsequently undergo replication (OECD 2016; OECD 2016; OECD 2016; OECD 2016). They can therefore reflect a wider range of sources of DNA damage including changes in mitosis. Finally, tests for mutations reveal past DNA damage that resulted in a heritable change, and these are described in the key event ‘Increase in Mutation’.
Many other (non-test guideline) techniques have been used to examine specific forms of DNA damage (Table 1). Double strand breaks are commonly reported because of the significant risk attributed to breaks and the relative ease of detecting and quantifying them. Historically, single and double strand breaks were measured using gel electrophoresis, but are now commonly visualized microscopically using fluorescent or other labeled probes for double and single strand break repair such as H2AX and XRCC2. Base lesions can also be detected using labeled probes for base excision repair enzymes, or by chemical methods such as mass spectroscopy. Refinements on these methods can be used to characterize complex or clustered damage, in which various forms of damage occur in close proximity on a DNA molecule (Lorat, Timm et al. 2016; Nikitaki, Nikolov et al. 2016).
Certain challenges are common to all methods of detecting DNA damage. In the time required to initiate the detection method, some DNA may already be repaired, leading to undercounting of damage. On the other hand, apoptotic DSBs may be incorrectly included in a measurement of direct (non-apoptotic) induction of DSB damage unless controlled. All methods have difficulty distinguishing individual components of clustered lesions, and microscopic methods may undercount disparate breaks that are processed together in repair centers (Barnard, Bouffler et al. 2013). Methods that use isolated DNA (gel electrophoresis, analytical chemistry) are vulnerable to artifacts and must ensure that the DNA sample is protected from oxidative damage during extraction (Pernot, Hall et al. 2012; Barnard, Bouffler et al. 2013; Ravanat, Breton et al. 2014).
Table 1. Common methods of detecting DNA damage
Target | Name | Method | Strengths/Weaknesses
Nucleotide damage | Single cell gel electrophoresis (comet assay) with restriction enzymes (Collins 2004) | Gel electrophoresis | A variant of the comet assay in which restriction enzymes allow the identification of different types of nucleotide damage. The comet assay is more sensitive than PFGE, detecting damage from 0.1 Gy ionizing radiation (Pernot, Hall et al. 2012). A reproducible high-throughput application of the assay is available (Ge, Prasongtanakij et al. 2014; Sykora, Witt et al. 2018), and the test requires only a small (single cell) sample. Requires destruction of the cell.
Nucleotide damage | Labeled probes including Biotrin OxyDNA and anti- 8-oxoguanine-DNA glycosylase (OGG1) for oxidative damage and AP endonuclease (APE1) for Base Excision Repair of less bulky lesions such as oxidative damage. | Microscopy, FACS | Most useful with FACS or other measures of average or relative intensity, as locations and numbers of damaged nucleotides can be difficult to distinguish using fluorescence microscopy. (Ogawa, Kobayashi et al. 2003; Nikitaki, Nikolov et al. 2016).
Nucleotide damage | High performance liquid chromatography (HPLC), tandem mass spectrometry (MS/MS) | Analytical chemistry | Capable of quantifying low levels of specific nucleotide lesions (Madugundu, Cadet et al. 2014; Ravanat, Breton et al. 2014). Requires destruction of the cell.
Nucleotide damage | Unscheduled DNA synthesis test OECD Test Guideline 486 (OECD 1997) | Autoradiography | Measures DNA damage that is repaired using Nucleotide Excision Repair - mostly bulky adducts (OECD (Organisation for Economic Co-operation and Development) 2016).
Non-specific DNA strand breaks | Single cell gel electrophoresis (comet assay), alkali conditions OECD Test Guideline 489 (OECD 2016) | Gel electrophoresis | When used in alkali conditions, the comet assay reveals single and double strand breaks and alkali-sensitive nucleotide lesions. See single cell gel electrophoresis (comet assay) with restriction enzymes above for further comments.
Single strand breaks | Labeled probe pXRCC1 (Lorat, Brunner et al. 2015) | Microscopy | Fluorescent probes can label single strand breaks in cells, while immunogold labeling is able to distinguish multiple single strand breaks in clusters (Lorat, Timm et al. 2016; Nikitaki, Nikolov et al. 2016).
Double strand breaks | Single cell gel electrophoresis (comet assay), neutral conditions | Gel electrophoresis | Neutral conditions help minimize the release of single strand breaks coiled DNA and alkali lesions, allowing the measurement of double strand breaks. Since single strand breaks can still appear, assay is not very sensitive or specific to double strand breaks (Pernot, Hall et al. 2012). See single cell gel electrophoresis (comet assay) with restriction enzymes above for further comments.
Double strand breaks | Pulsed field gel electrophoresis (PFGE) | Gel electrophoresis | Permits the quantitative measurement of double strand breaks, and can be combined with immunoblotting to detect DNA-associated proteins (Lobrich, Rydberg et al. 1995; Kawashima, Yamaguchi et al. 2017). Considered less sensitive than comet assay, but detected damage from 0.25 Gy ionizing radiation (Gradzka and Iwanenko 2005). Requires destruction of the cell.
Double strand breaks | Labeled probes including phosphorylated H2AX, 53BP1, Ku70, ATM (Lorat, Brunner et al. 2015) | Microscopy | Fluorescent probes can label individual double breaks in cells allowing for quantification, with immunogold labeling resolving breaks in clusters (Lorat, Timm et al. 2016; Nikitaki, Nikolov et al. 2016). Sensitive: detects damage from 0.001 Gy ionizing radiation (Rothkamm and Lobrich 2003; Ojima, Ban et al. 2008).
Chromosomal damage | Chromosomal aberrations and micronuclei OECD Test Guidelines 473, 475, 483, and 487 (OECD 2016; OECD 2016; OECD 2016; OECD 2016) | Microscopy | Detects major DNA damage resulting from large breaks and rearrangements, or mitotic failures. Damage does not appear until DNA undergoes mitosis, so slower and limited to damage in replicating cells. Insensitive tosmall deletions and substitutions.

References:
Barnard, S., S. Bouffler, et al. (2013). "The shape of the radiation dose response for DNA double-strand break induction and repair." Genome integrity 4(1): 1.
Behjati, S., G. Gundem, et al. (2016). "Mutational signatures of ionizing radiation in second malignancies." Nat Commun 7: 12605.
Chaudhry, M. A. and M. Weinfeld (1997). "Reactivity of human apurinic/apyrimidinic endonuclease and Escherichia coli exonuclease III with bistranded abasic sites in DNA." The Journal of biological chemistry 272(25): 15650-15655.
Collins, A. R. (2004). "The comet assay for DNA damage and repair: principles, applications, and limitations." Molecular biotechnology 26(3): 249-261.
David, S. S., V. L. O'Shea, et al. (2007). "Base-excision repair of oxidative DNA damage." Nature 447(7147): 941-950.
Dayal, D., S. M. Martin, et al. (2008). "Hydrogen peroxide mediates the radiation-induced mutator phenotype in mammalian cells." Biochem J 413(1): 185-191.
Ge, J., S. Prasongtanakij, et al. (2014). "CometChip: a high-throughput 96-well platform for measuring DNA damage in microarrayed human cells." Journal of visualized experiments : JoVE(92): e50607.
Gradzka, I. and T. Iwanenko (2005). "A non-radioactive, PFGE-based assay for low levels of DNA double-strand breaks in mammalian cells." DNA repair 4(10): 1129-1139.
Haag, J. D., L. C. Hsu, et al. (1996). "Allelic imbalance in mammary carcinomas induced by either 7,12-dimethylbenz[a]anthracene or ionizing radiation in rats carrying genes conferring differential susceptibilities to mammary carcinogenesis." Mol Carcinog 17(3): 134-143.
Kawashima, Y., N. Yamaguchi, et al. (2017). "Detection of DNA double-strand breaks by pulsed-field gel electrophoresis." Genes to cells : devoted to molecular & cellular mechanisms 22(1): 84-93.
Kuhne, M., K. Rothkamm, et al. (2000). "No dose-dependence of DNA double-strand break misrejoining following alpha-particle irradiation." International journal of radiation biology 76(7): 891-900.
Kutanzi, K. and O. Kovalchuk (2013). "Exposure to estrogen and ionizing radiation causes epigenetic dysregulation, activation of mitogen-activated protein kinase pathways, and genome instability in the mammary gland of ACI rats." Cancer Biol Ther 14(7): 564-573.
Kuzminov, A. (2001). "Single-strand interruptions in replicating chromosomes cause double-strand breaks." Proceedings of the National Academy of Sciences of the United States of America 98(15): 8241-8246.
Liu, X., Y. He, et al. (2015). "Caspase-3 promotes genetic instability and carcinogenesis." Mol Cell 58(2): 284-296.
Lobrich, M., B. Rydberg, et al. (1995). "Repair of x-ray-induced DNA double-strand breaks in specific Not I restriction fragments in human fibroblasts: joining of correct and incorrect ends." Proceedings of the National Academy of Sciences of the United States of America 92(26): 12050-12054.
Lorat, Y., C. U. Brunner, et al. (2015). "Nanoscale analysis of clustered DNA damage after high-LET irradiation by quantitative electron microscopy--the heavy burden to repair." DNA repair 28: 93-106.
Lorat, Y., S. Timm, et al. (2016). "Clustered double-strand breaks in heterochromatin perturb DNA repair after high linear energy transfer irradiation." Radiotherapy and oncology : journal of the European Society for Therapeutic Radiology and Oncology 121(1): 154-161.
Madugundu, G. S., J. Cadet, et al. (2014). "Hydroxyl-radical-induced oxidation of 5-methylcytosine in isolated and cellular DNA." Nucleic acids research 42(11): 7450-7460.
Morishita, M., T. Muramatsu, et al. (2016). "Chromothripsis-like chromosomal rearrangements induced by ionizing radiation using proton microbeam irradiation system." Oncotarget 7(9): 10182-10192.
Murnane, J. P. (2012). "Telomere dysfunction and chromosome instability." Mutation research 730(1-2): 28-36.
Nikitaki, Z., V. Nikolov, et al. (2016). "Measurement of complex DNA damage induction and repair in human cellular systems after exposure to ionizing radiations of varying linear energy transfer (LET)." Free radical research 50(sup1): S64-S78.
OECD (1997). Test No. 486: Unscheduled DNA Synthesis (UDS) Test with Mammalian Liver Cells in vivo.
OECD (2016). Test No. 473: In Vitro Mammalian Chromosomal Aberration Test.
OECD (2016). Test No. 475: Mammalian Bone Marrow Chromosomal Aberration Test.
OECD (2016). Test No. 483: Mammalian Spermatogonial Chromosomal Aberration Test.
OECD (2016). Test No. 487: In Vitro Mammalian Cell Micronucleus Test.
OECD (2016). Test No. 489: In Vivo Mammalian Alkaline Comet Assay.
OECD (Organisation for Economic Co-operation and Development) (2016). Overview of the set of OECD Genetic Toxicology Test Guidelines and updates performed in 2014–2015. No. 238.
Ogawa, Y., T. Kobayashi, et al. (2003). "Radiation-induced oxidative DNA damage, 8-oxoguanine, in human peripheral T cells." International journal of molecular medicine 11(1): 27-32.
Ojima, M., N. Ban, et al. (2008). "DNA double-strand breaks induced by very low X-ray doses are largely due to bystander effects." Radiation research 170(3): 365-371.
Pernot, E., J. Hall, et al. (2012). "Ionizing radiation biomarkers for potential use in epidemiological studies." Mutation research 751(2): 258-286.
Pinto, M., K. M. Prise, et al. (2005). "Evidence for complexity at the nanometer scale of radiation-induced DNA DSBs as a determinant of rejoining kinetics." Radiation research 164(1): 73-85.
Ponnaiya, B., M. N. Cornforth, et al. (1997). "Induction of chromosomal instability in human mammary cells by neutrons and gamma rays." Radiation research 147(3): 288-294.
Ponnaiya, B., M. N. Cornforth, et al. (1997). "Radiation-induced chromosomal instability in BALB/c and C57BL/6 mice: the difference is as clear as black and white." Radiation research 147(2): 121-125.
Ravanat, J. L., J. Breton, et al. (2014). "Radiation-mediated formation of complex damage to DNA: a chemical aspect overview." Br J Radiol 87(1035): 20130715.
Regulus, P., B. Duroux, et al. (2007). "Oxidation of the sugar moiety of DNA by ionizing radiation or bleomycin could induce the formation of a cluster DNA lesion." Proceedings of the National Academy of Sciences of the United States of America 104(35): 14032-14037.
Rothkamm, K. and M. Lobrich (2003). "Evidence for a lack of DNA double-strand break repair in human cells exposed to very low x-ray doses." Proceedings of the National Academy of Sciences of the United States of America 100(9): 5057-5062.
Rydberg, B., B. Cooper, et al. (2005). "Dose-dependent misrejoining of radiation-induced DNA double-strand breaks in human fibroblasts: experimental and theoretical study for high- and low-LET radiation." Radiation research 163(5): 526-534.
Sharma, V., L. B. Collins, et al. (2016). "Oxidative stress at low levels can induce clustered DNA lesions leading to NHEJ mediated mutations." Oncotarget 7(18): 25377-25390.
Shiraishi, I., N. Shikazono, et al. (2017). "Efficiency of radiation-induced base lesion excision and the order of enzymatic treatment." International journal of radiation biology 93(3): 295-302.
Sishc, B. J., C. B. Nelson, et al. (2015). "Telomeres and Telomerase in the Radiation Response: Implications for Instability, Reprograming, and Carcinogenesis." Front Oncol 5: 257.
Stenerlow, B., E. Hoglund, et al. (2000). "Rejoining of DNA fragments produced by radiations of different linear energy transfer." International journal of radiation biology 76(4): 549-557.
Sykora, P., K. L. Witt, et al. (2018). "Next generation high throughput DNA damage detection platform for genotoxic compound screening." Sci Rep 8(1): 2771.
Unger, K., J. Wienberg, et al. (2010). "Novel gene rearrangements in transformed breast cells identified by high-resolution breakpoint analysis of chromosomal aberrations." Endocrine-related cancer 17(1): 87-98.
Vispe, S. and M. S. Satoh (2000). "DNA repair patch-mediated double strand DNA break formation in human cells." The Journal of biological chemistry 275(35): 27386-27392.
Yang, T.-H., L. M. Craise, et al. (1992). "Chromosomal changes in cultured human epithelial cells transformed by low- and high-LET radiation." Adv Space Res 12(2-3): 127-136.
Yang, T. C., K. A. Georgy, et al. (1997). "Initiation of oncogenic transformation in human mammary epithelial cells by charged particles." Radiat Oncol Investig 5(3): 134-138.
Yin, Z., D. Menendez, et al. (2012). "RAP80 is critical in maintaining genomic stability and suppressing tumor development." Cancer research 72(19): 5080-5090.
Yu, Y., R. Okayasu, et al. (2001). "Elevated breast cancer risk in irradiated BALB/c mice associates with unique functional polymorphism of the Prkdc (DNA-dependent protein kinase catalytic subunit) gene." Cancer Res 61(5): 1820-1824.